POP5 (processing of precursor 5, ribonuclease P/MRP subunit (S. cerevisiae))
Signalling relations curated in SPIKE. Organism: Homo sapiens.

Interacts with: POP4 (IP) [PMID 15096576, 16189514]; MAP3K1 [PMID 14743216]; RPP14 (IP) [PMID 16189514]; ATG12 (IP) [PMID 17353931]; NFKB2 [PMID 14743216]; MAP4K4 [PMID 14743216]; SNRPN [PMID 14715275]; POP1 (Y2H) [PMID 15096576, 17145710]; RPP25 (Y2H) [PMID 17145710]; IKBKG [PMID 14743216]